Relations of Homo sapiens TPTE2P6 in Comparative Toxicogenomics Database, through Pathway Commons
Gene-to-gene relations here were derived automatically, often by joining two papers through a shared chemical. They need not mean that one gene acts on the other.

TPTE2P6 has its expression controlled by NOG [PMID 27188386].
TPTE2P6 is affected by butanal [PMID 26079696]; dorsomorphin [PMID 27188386]; entinostat [PMID 27188386]; methyl methanesulfonate [PMID 23649840]; p-chloromercuribenzoic acid [PMID 26272509, 27188386]; propanal [PMID 26079696]; silicon dioxide [PMID 23806026, 25895662]; valproic acid [PMID 23179753, 24383497, 24935251, 26272509, 27188386, 28001369 and 1 more].